Data on one enzyme class from the literature (BRENDA) (part 4 of 8)

Cota, B.B.; Rosa, L.H.; Caligiorne, R.B.; Rabello, A.L.; Almeida Alves, T.M.; Rosa, C.A.; Zani, C.L. Altenusin, a biphenyl isolated from the endophytic fungus Alternaria sp., inhibits trypanothione reductase from Trypanosoma cruzi (2008), FEMS Microbiol. Lett., 285, 177-182.
Organisms: Leishmania amazonensis, Trypanosoma cruzi
Substrates and products: trypanothione + 5,5'-dithiobis-(2-nitrobenzoic acid) -> trypanothione disulfide + thionitrobenzoate [Trypanosoma cruzi, Leishmania amazonensis]; trypanothione + NADP+ -> trypanothione disulfide + NADPH + H+ [Trypanosoma cruzi, Leishmania amazonensis]
Inhibitors (-): altenusin (no inhibitory activity on viability of amastigotes) [Leishmania amazonensis]; altenusin (a biphenyl isolated from the endophytic fungus Alternaria sp.) [Trypanosoma cruzi]; alternariol (no inhibitory activity) [Trypanosoma cruzi]; alternariol methyl ether (no inhibitory activity) [Trypanosoma cruzi]
IC50: 0.0043 mM for altenusin [Trypanosoma cruzi]

Castro-Pinto, D.B.; Lima, E.L.; Cunha, A.S.; Genestra, M.; De Leo, R.M.; Monteiro, F.; Leon, L.L. Leishmania amazonensis trypanothione reductase: evaluation of the effect of glutathione analogs on parasite growth, infectivity and enzyme activity (2007), J. Enzyme Inhib. Med. Chem., 22, 71-75.
Organisms: Leishmania amazonensis
Substrates and products: trypanothione + NADP+ -> trypanothione disulfide + NADPH + H+ (parasite soluble fraction)
Inhibitors (-): N-benzyolxycarbonyl-L-glutamyl(-benzoyl)-L-Leu-Ala (glutathione analogue, ASC-I-74B, inhibition of parasite growth and trypanothione reductase activity); N-benzyolxycarbonyl-L-glutamyl(-benzoyl)-L-Leu-Gly (glutathione analogue, ASC-I-74A, inhibition of parasite growth and trypanothione reductase activity); N-benzyolxycarbonyl-L-glutamyl(-benzoyl)-L-Val-Ala (glutathione analogue, ASC-I-75B, inhibition of parasite growth and trypanothione reductase activity); N-benzyolxycarbonyl-L-glutamyl(-benzoyl)-L-Val-Gly (glutathione analogue, ASC-I-75A, inhibition of parasite growth and trypanothione reductase activity)

Czechowicz, J.A.; Wilhelm, A.K.; Spalding, M.D.; Larson, A.M.; Engel, L.K.; Alberg, D.G. The synthesis and inhibitory activity of dethiotrypanothione and analogues against trypanothione reductase (2007), J. Org. Chem., 72, 3689-3693.
Organisms: Trypanosoma cruzi
Substrates and products: trypanothione disulfide + NADPH + H+ <=> trypanothione + NADP+
Inhibitors (-): bis(9H-fluoren-9-ylmethyl) [(18S,23S)-3,14,17,24-tetraoxo-1,4,8,13,16-pentaazacyclotetracosane-18,23-diyl]biscarbamate (lack the disulfide and trypanothione's gamma-glutamyl groups have been replaced by hydrophobic aromatic moieties); dethiotrypanothione (trypanothione disulfide analogue 2, lack the disulfide); dibenzyl [(18S,23S)-3,14,17,24-tetraoxo-1,4,8,13,16-pentaazacyclotetracosane-18,23-diyl]biscarbamate (lack the disulfide and trypanothione's gamma-glutamyl groups have been replaced by hydrophobic aromatic moieties)
Ki: 0.016 mM for bis(9H-fluoren-9-ylmethyl) [(18S,23S)-3,14,17,24-tetraoxo-1,4,8,13,16-pentaazacyclotetracosane-18,23-diyl]biscarbamate; 0.145 mM for dibenzyl [(18S,23S)-3,14,17,24-tetraoxo-1,4,8,13,16-pentaazacyclotetracosane-18,23-diyl]biscarbamate; 0.826 mM for dethiotrypanothione
Application: pharmacology (trypanothione reductase plays a central role in the trypanosomatid parasites defense against oxidative stress, trypanothione reductase is a promising target for antitrypanosomal drugs, synthesis of dethiotrypanothione and related trypanothione analogues featuring ring-closing olefin metathesis macrocyclizations is described)

Cota, B.B.; Rosa, L.H.; Fagundes, E.M.; Martins-Filho, O.A.; Correa-Oliveira, R.; Romanha, A.J.; Rosa, C.A.; Zani, C.L. A potent trypanocidal component from the fungus Lentinus strigosus inhibits trypanothione reductase and modulates PBMC proliferation (2008), Mem. Inst. Oswaldo Cruz, 103, 263-270.
Organisms: Trypanosoma cruzi
Substrates and products: trypanothione + 5,5'-dithiobis-(2-nitrobenzoic acid) -> trypanothione disulfide + thionitrobenzoate; trypanothione + NADP+ -> trypanothione disulfide + NADPH + H+
Inhibitors (-): crude extract of Lentinus strigosus (100% inhibition of trypanothione reductase); dihydrohypnophilin (no inhibitory activity); hypnophilin (100% inhibition of trypanothione reductase, reduces the proliferation of human peripheral blood monocluear cells, not cytotoxic for lymphocytes and monocytes); neopanepoxydol has no inhibitory activity; panepoxydone (95% inhibition of trypanothione reductase)
IC50: 0.0008 mM for hypnophilin (using recombinant trypanothione reductase from Trypanosoma cruzi); 0.0025 mM for hypnophilin (assay with Trypanosoma cruzi amastigotes); 0.0389 mM for panepoxydone
Application: medicine (hypnophilin is good candidate for developing new drugs against Chagas disease)

Iribarne, F.; Gonzalez, M.; Cerecetto, H.; Aguilera, S.; Tapia, O.; Paulino, M. Interaction energies of nitrofurans with trypanothione reductase and glutathione reductase studied by molecular docking (2007), Theochem, 818, 7-22.
Organisms: Trypanosoma cruzi
Substrates and products: trypanothione + NADP+ -> trypanothione disulfide + NADPH + H+ (theoretical docking study, energy and structural output analysis is conducted on 72 nitrofuran derivatives in order to search for new and improved trypanothione reductase inhibitors)
Inhibitors (-): (1E,2E)-3-(5-nitrofuran-2-yl)prop-2-enal N-hexylsemicarbazone; (2E)-3-(5-nitrofuran-2-yl)-N-tricyclo[3.3.1.13,7]dec-1-ylprop-2-enamide; (2E)-N-hexyl-3-(5-nitrofuran-2-yl)prop-2-enamide; 5-nitrofuran-2-carbaldehyde N-butylsemicarbazone; heptyl (2E)-2-[(2E)-3-(5-nitrofuran-2-yl)prop-2-en-1-ylidene]hydrazinecarboxylate; hexyl (2E)-2-[(5-nitrofuran-2-yl)methylidene]hydrazinecarboxylate; nifurtimox
IC50: 0.0021 mM for (2E)-3-(5-nitrofuran-2-yl)-N-tricyclo[3.3.1.13,7]dec-1-ylprop-2-enamide; 0.0023 mM for (2E)-N-hexyl-3-(5-nitrofuran-2-yl)prop-2-enamide; 0.0036 mM for hexyl (2E)-2-[(5-nitrofuran-2-yl)methylidene]hydrazinecarboxylate; 0.004 mM for heptyl (2E)-2-[(2E)-3-(5-nitrofuran-2-yl)prop-2-en-1-ylidene]hydrazinecarboxylate; 0.0065 mM for (1E,2E)-3-(5-nitrofuran-2-yl)prop-2-enal N-hexylsemicarbazone; 0.0078 mM for nifurtimox; 0.0085 mM for 5-nitrofuran-2-carbaldehyde N-butylsemicarbazone
Application: pharmacology (trypanothione reductase plays a central role in the trypanosomatid parasites defense against oxidative stress, trypanothione reductase is a promising target for antitrypanosomal drugs, binding affinity towards trypanothione reductase and glutathione reductase of nitrofuran derivatives is assessed by standard molecular docking procedures and both, energy and structural output analysis, nitrofuran ligands display a slight preference to bind the closely related human glutathione reductase, they should not be considered as drugs with selective inhibition of trypanothione reductase)

Rai, S.; Dwivedi, U.N.; Goyal, N. Leishmania donovani trypanothione reductase: role of urea and guanidine hydrochloride in modulation of functional and structural properties (2009), Biochim. Biophys. Acta, 1794, 1474-1484.
Organisms: Leishmania donovani
Substrates and products: trypanothione disulfide + NADPH + H+ -> trypanothione + NADP+
Cofactors: FAD; NADPH
Inhibitors (-): Urea (1 mM urea has no significant effect on activity whereas 50% enzyme inhibition is observed at 750 mM, enzyme after treatment with urea below 500 mM regains about 95% activity)
Subunits: dimer
Stability: the loss of activity at lower denaturant (urea) concentrations is not coincided by dimer dissociation or structural unfolding
Cloning: expressed in Escherichia coli BL21(DE3) cells
Renaturation: 8 M urea treated enzyme can also be reactivated up to 50% of native activity

Cavalli, A.; Lizzi, F.; Bongarzone, S.; Brun, R.; Luise Krauth-Siegel, R.; Bolognesi, M.L. Privileged structure-guided synthesis of quinazoline derivatives as inhibitors of trypanothione reductase (2009), Bioorg. Med. Chem. Lett., 19, 3031-3035.
Organisms: Trypanosoma cruzi
Substrates and products: trypanothione disulfide + NADPH + H+ -> trypanothione + NADP+
Cofactors: NADPH
Inhibitors (-): 2-(4-[4-amino-6,7-bis[2-(dimethylamino)ethoxy]quinazolin-2-yl]piperazin-1-yl)naphthalene-1,4-dione (non-competitive inhibition, 79% inhibition at 0.05 mM); 2-[4-(1H-indol-3-ylacetyl)piperazin-1-yl]-6,7-dimethoxyquinazolin-4-amine (23% inhibition at 0.1 mM); 2-[4-(4-amino-6,7-dimethoxyquinazolin-2-yl)piperazin-1-yl]-5-methoxycyclohexa-2,5-diene-1,4-dione (non-competitive inhibition, 75% inhibition at 0.1 mM); 2-[4-(4-amino-6,7-dimethoxyquinazolin-2-yl)piperazin-1-yl]naphthalene-1,4-dione (mixed-type inhibition, 57% inhibition at 0.1 mM); 4,4'-bis(4-benzyloxy-3-methoxybenzimidoylamino)di-cyclohexylmethane (97% inhibition at 0.1 mM, in the presence of 0.1 mM trypanothione disulfide); 6,7-bis[2-(dimethylamino)ethoxy]-2-[4-(1H-indol-3-ylacetyl)piperazin-1-yl]quinazolin-4-amine (44% inhibition at 0.05 mM); 6,7-dimethoxy-2-[4-[(3R)-1,2,3,4-tetrahydroisoquinolin-3-ylcarbonyl]piperazin-1-yl]quinazolin-4-amine (complete inhibition at 0.1 mM); 6,7-dimethoxy-2-[4-[(3S)-1,2,3,4-tetrahydroisoquinolin-3-ylcarbonyl]piperazin-1-yl]quinazolin-4-amine (complete inhibition at 0.1 mM)
Ki: 0.002 mM for 4,4'-bis(4-benzyloxy-3-methoxybenzimidoylamino)di-cyclohexylmethane; 0.0075 mM for 2-[4-(4-amino-6,7-dimethoxyquinazolin-2-yl)piperazin-1-yl]naphthalene-1,4-dione; 0.011 mM for 2-(4-[4-amino-6,7-bis[2-(dimethylamino)ethoxy]quinazolin-2-yl]piperazin-1-yl)naphthalene-1,4-dione; 0.032 mM for 2-[4-(4-amino-6,7-dimethoxyquinazolin-2-yl)piperazin-1-yl]-5-methoxycyclohexa-2,5-diene-1,4-dione

Porcal, W.; Hernandez, P.; Boiani, L.; Boiani, M.; Ferreira, A.; Chidichimo, A.; Cazzulo, J.J.; Olea-Azar, C.; Gonzalez, M.; Cerecetto, H. New trypanocidal hybrid compounds from the association of hydrazone moieties and benzofuroxan heterocycle (2008), Bioorg. Med. Chem., 16, 6995-7004.
Organisms: Trypanosoma cruzi, Trypanosoma cruzi Tulahuen 2
Substrates and products: NADPH + trypanothione disulfide + H+ -> trypanothione + NADP+ (100 microM NADPH, 105 or 93 microM trypanothione disulfide, pH 7.5, 25°C) [Trypanosoma cruzi, Trypanosoma cruzi Tulahuen 2]
Inhibitors (-): 4-(benzofuroxan-5-ylmethyloxy)benzaldehyde amidinohydrazone (50% of inhibition at a inhibitor dose of 0.1 mM, 30% of inhibition at a inhibitor dose of 0.04 mM) [Trypanosoma cruzi]; benzofuroxan-5-carboxaldehyde thiosemicarbazone (19% of inhibition at a inhibitor dose of 0.1 mM, 9% of inhibition at a inhibitor dose of 0.04 mM) [Trypanosoma cruzi]; N4-allyl benzofuroxan-5-carboxaldehyde thiosemicarbazone (9% of inhibition at a inhibitor dose of 0.1 mM, 13% of inhibition at a inhibitor dose of 0.04 mM) [Trypanosoma cruzi]
pH optimum: 7.5 (assay at 25°C) [Trypanosoma cruzi]
Temperature optimum: 25 °C (assay at pH 7.5) [Trypanosoma cruzi]

Stump, B.; Eberle, C.; Schweizer, W.; Kaiser, M.; Brun, R.; Krauth-Siegel, R.; Lentz, D.; Diederich, F. Pentafluorosulfanyl as a novel building block for enzyme inhibitors: Trypanothione reductase inhibition and antiprotozoal activities of diarylamines (2009), ChemBioChem, 10, 79-83.
Organisms: Trypanosoma cruzi
Cofactors: NADPH
Inhibitors (-): 3-([2-[(4-tert-butylphenyl)amino]-5-fluorophenyl]amino)-N-(3,4-dichlorobenzyl)-N,N-dimethylpropan-1-aminium chloride (mixed-type inhibition); N-(3,4-dichlorobenzyl)-3-[(5-fluoro-2-[[4-(pentafluoro-l6-sulfanyl)phenyl]amino]phenyl)amino]-N,N-dimethylpropan-1-aminium chloride (mixed-type inhibition); N-(3,4-dichlorobenzyl)-3-[(5-fluoro-2-[[4-(trifluoromethyl)phenyl]amino]phenyl)amino]-N,N-dimethylpropan-1-aminium chloride (competitive inhibition)
Ki: 0.028 mM for N-(3,4-dichlorobenzyl)-3-[(5-fluoro-2-[[4-(pentafluoro-l6-sulfanyl)phenyl]amino]phenyl)amino]-N,N-dimethylpropan-1-aminium chloride (competitive inhibition, at 25°C); 0.084 mM for 3-([2-[(4-tert-butylphenyl)amino]-5-fluorophenyl]amino)-N-(3,4-dichlorobenzyl)-N,N-dimethylpropan-1-aminium chloride (competitive inhibition, at 25°C); 0.158 mM for 3-([2-[(4-tert-butylphenyl)amino]-5-fluorophenyl]amino)-N-(3,4-dichlorobenzyl)-N,N-dimethylpropan-1-aminium chloride (uncompetitive inhibition, at 25°C); 0.72 mM for N-(3,4-dichlorobenzyl)-3-[(5-fluoro-2-[[4-(pentafluoro-l6-sulfanyl)phenyl]amino]phenyl)amino]-N,N-dimethylpropan-1-aminium chloride (uncompetitive inhibition, at 25°C)

Richardson, J.L.; Nett, I.R.; Jones, D.C.; Abdille, M.H.; Gilbert, I.H.; Fairlamb, A.H. Improved tricyclic inhibitors of trypanothione reductase by screening and chemical synthesis (2009), ChemMedChem, 4, 1333-1340.
Organisms: Trypanosoma brucei
Cofactors: FAD; NADPH
Inhibitors (-): (2-chloroethoxy)diphenylmethane; 1-((2-benzhydryloxy)ethyl)piperazine; 1-(1-benzo[b]thiophen-2-yl-cyclohexyl)-piperidine; 1-(2-(benzhydryloxy)ethyl)-4-(3-phenylpropyl)piperazine (GBR-12935); 1-(3-phenylpropyl)piperazine; 1-propylbenzene; 1-[2-(10,11-dihydro-5H-dibenzo[a,d]cyclohepten-5-yloxy)ethyl]-4-(3-phenyl-propyl)piperazine; 1-[2-(10,11-dihydro-5H-dibenzo[a,d]cyclohepten-5-yloxy)ethyl]-4-(E)-(3-phenyl-allyl)piperazine; 1-[2-(10,11-dihydro-5H-dibenzo[a,d]cyclohepten-5-yloxy)ethyl]-piperazine; 2-chloro-10-(3-(4-(3-phenylpropyl)piperazin-1-yl)propyl)-10H-phenothiazine; 3-Phenylpropylamine; 4-chloromercuribenzoic acid; 5-(2-chloroethoxy)-10,11-dihydro-5H-dibenzo[a,d]cycloheptene; Bay 11-7085; bromoacetyl alprenolol menthane; chlorpromazoine; clomipramine; ebselen; indatraline; perphenazine; pindobind; prochlorperazine; triflupromazine
IC50: 0.000251 mM for 4-chloromercuribenzoic acid (in 40 mM HEPES pH 7.4, 1 mM EDTA, at 25°C); 0.00075 mM for 2-chloro-10-(3-(4-(3-phenylpropyl)piperazin-1-yl)propyl)-10H-phenothiazine (in 40 mM HEPES pH 7.4, 1 mM EDTA, at 25°C); 0.00136 mM for ebselen (in 40 mM HEPES pH 7.4, 1 mM EDTA, at 25°C); 0.00194 mM for 1-[2-(10,11-dihydro-5H-dibenzo[a,d]cyclohepten-5-yloxy)ethyl]-4-(3-phenyl-propyl)piperazine (in 40 mM HEPES pH 7.4, 1 mM EDTA, at 25°C); 0.0021 mM for bromoacetyl alprenolol menthane (in 40 mM HEPES pH 7.4, 1 mM EDTA, at 25°C); 0.00369 mM for 1-(1-benzo[b]thiophen-2-yl-cyclohexyl)-piperidine (in 40 mM HEPES pH 7.4, 1 mM EDTA, at 25°C); 0.0038 mM for clomipramine (in 40 mM HEPES pH 7.4, 1 mM EDTA, at 25°C); 0.00488 mM for perphenazine (in 40 mM HEPES pH 7.4, 1 mM EDTA, at 25°C); 0.00494 mM for Bay 11-7085 (in 40 mM HEPES pH 7.4, 1 mM EDTA, at 25°C); 0.00632 mM for chlorpromazoine (in 40 mM HEPES pH 7.4, 1 mM EDTA, at 25°C); 0.00689 mM for pindobind (in 40 mM HEPES pH 7.4, 1 mM EDTA, at 25°C); 0.00726 mM for indatraline (in 40 mM HEPES pH 7.4, 1 mM EDTA, at 25°C); 0.00746 mM for prochlorperazine (in 40 mM HEPES pH 7.4, 1 mM EDTA, at 25°C); 0.00753 mM for triflupromazine (in 40 mM HEPES pH 7.4, 1 mM EDTA, at 25°C); 0.0109 mM for 1-(2-(benzhydryloxy)ethyl)-4-(3-phenylpropyl)piperazine (in 40 mM HEPES pH 7.4, 1 mM EDTA, at 25°C); 0.0269 mM for 1-[2-(10,11-dihydro-5H-dibenzo[a,d]cyclohepten-5-yloxy)ethyl]-4-(E)-(3-phenyl-allyl)piperazine (in 40 mM HEPES pH 7.4, 1 mM EDTA, at 25°C); 0.0297 mM for 5-(2-chloroethoxy)-10,11-dihydro-5H-dibenzo[a,d]cycloheptene (in 40 mM HEPES pH 7.4, 1 mM EDTA, at 25°C); 0.0345 mM for 1-(3-phenylpropyl)piperazine (in 40 mM HEPES pH 7.4, 1 mM EDTA, at 25°C); 0.0487 mM for 1-((2-benzhydryloxy)ethyl)piperazine (in 40 mM HEPES pH 7.4, 1 mM EDTA, at 25°C); 0.0515 mM for 1-[2-(10,11-dihydro-5H-dibenzo[a,d]cyclohepten-5-yloxy)ethyl]-piperazine (in 40 mM HEPES pH 7.4, 1 mM EDTA, at 25°C); 0.0829 mM for (2-chloroethoxy)diphenylmethane (in 40 mM HEPES pH 7.4, 1 mM EDTA, at 25°C); 0.1 mM for 3-Phenylpropylamine (IC50 above 0.1 mM, in 40 mM HEPES pH 7.4, 1 mM EDTA, at 25°C); 0.1 mM for 1-propylbenzene (IC50 above 0.1 mM, in 40 mM HEPES pH 7.4, 1 mM EDTA, at 25°C)

Patterson, S.; Jones, D.C.; Shanks, E.J.; Frearson, J.A.; Gilbert, I.H.; Wyatt, P.G.; Fairlamb, A.H. Synthesis and evaluation of 1-(1-(benzo[b]thiophen-2-yl)cyclohexyl)piperidine (BTCP) analogues as inhibitors of trypanothione reductase (2009), ChemMedChem, 4, 1341-1353.
Organisms: Trypanosoma brucei, Trypanosoma brucei BSF 427
Substrates and products: trypanothione + 5,5'-dithiobis-(2-nitrobenzoic acid) -> trypanothione disulfide + thionitrobenzoate [Trypanosoma brucei, Trypanosoma brucei BSF 427]; trypanothione + NADP+ -> trypanothione disulfide + NADPH + H+ [Trypanosoma brucei, Trypanosoma brucei BSF 427]
Cofactors: NADPH [Trypanosoma brucei]
Inhibitors (-): (4'-(benzo[b]thiophen-2-yl)-1,4'-bipiperidinyl-1'-yl)(phenyl)-methanone [Trypanosoma brucei]; 1-((1-benzo[b]furan-2-yl)cyclohexyl)piperidine [Trypanosoma brucei]; 1-((1-benzo[b]thiazol-2-yl)cyclohexyl)piperidine [Trypanosoma brucei]; 1-((1-benzo[b]thiophen-2-yl)cyclohexyl)-4-methylpiperazine [Trypanosoma brucei]; 1-((1-benzo[b]thiophen-2-yl)cyclohexyl)diethylamine [Trypanosoma brucei]; 1-((1-benzo[b]thiophen-2-yl)cyclohexyl)pyrrolidine [Trypanosoma brucei]; 1-((1-benzo[b]thiophen-2-yl)cyclopentyl)piperidine [Trypanosoma brucei]; 1-((1-benzo[b]thiophen-3-yl)cyclohexyl)piperidine [Trypanosoma brucei]; 1-((1-biphenyl-4-yl)cyclohexyl)piperidine [Trypanosoma brucei]; 1-((1-naphthalen-1-yl)cyclohexyl)piperidine [Trypanosoma brucei]; 1-((1-naphthalen-2-yl)cyclohexyl)piperidine [Trypanosoma brucei]; 1-((1-thiophen-2-yl)cyclohexyl)piperidine [Trypanosoma brucei]; 1-((2-benzo[b]thiophen-2-yl)propan-2-yl)piperidine [Trypanosoma brucei]; 1-(1-(3-bromo-benzo[b]thiophen-2-yl)cyclohexyl)piperidine [Trypanosoma brucei]; 1-(1-(5-bromo-benzo[b]thiophen-2-yl)cyclohexyl)piperidine [Trypanosoma brucei]; 1-(1-benzo[b]thiophen-2-yl-cyclohexyl)piperidine (competitive inhibitor) [Trypanosoma brucei]; 1-(1-phenylcyclohexyl)piperidine [Trypanosoma brucei]; 1-(4'-(benzo[b]thiophen-2-yl)-1,4'-bipiperidinyl-1'-yl)-2-(dimethyl-amino)ethanone [Trypanosoma brucei]; 1-(4'-(benzo[b]thiophen-2-yl)-1,4'-bipiperidinyl-1'-yl)-2-phenyl-ethanone [Trypanosoma brucei]; 1-(4'-benzo[b]thiophen-2-yl)-1,4'-(bipiperidine-1'-yl)ethanone [Trypanosoma brucei]; 1-methyl-(2-(1-piperidin-1-yl)cyclohexyl)-1H-indole [Trypanosoma brucei]; 2-(4'-(benzo[b]thiophen-2-yl)-1,4'-bipiperidinyl-1'-yl)-N,N-dimethylethanamine [Trypanosoma brucei]; 4'-(benzo[b]thiophen-2-yl)-1'-benzyl-1,4'-bipiperidine [Trypanosoma brucei]; 4'-(benzo[b]thiophen-2-yl)-1'-methyl-1,4'-bipiperidine [Trypanosoma brucei]; 4'-(benzo[b]thiophen-2-yl)-[1,4']bipiperidine [Trypanosoma brucei]; 4-(2-(4'-(benzo[b]thiophen-2-yl)-1,4'-bipiperidin-1'-yl)ethyl)morpholine [Trypanosoma brucei]; 4-[1-(1-benzothiophen-2-yl)cyclohexyl]morpholine [Trypanosoma brucei]; benzo[b]thiophen-2-yl(1-(piperidin-1-yl)cyclohexyl)methanone [Trypanosoma brucei]; diphenyl(1-(piperidin-1-yl)cyclohexyl)methanol [Trypanosoma brucei]; phenyl(1-(piperidin-1-yl)cyclohexyl)methanone [Trypanosoma brucei]; tert-butyl 4'-(benzo[b]thiophen-2-yl)-1,4'-bipiperidine-1'-carboxylate [Trypanosoma brucei]; tert-butyl 4'-cyano-1,4'-bipiperidine-1'-carboxylate [Trypanosoma brucei]
Ki: 0.001 mM for 1-(1-benzo[b]thiophen-2-yl-cyclohexyl)piperidine [Trypanosoma brucei]
IC50: 0.00091 mM for 1-((1-benzo[b]thiophen-2-yl)cyclohexyl)pyrrolidine (in 40 mM HEPES, 1 mM EDTA (pH 7.4)) [Trypanosoma brucei]; 0.00093 mM for 4'-(benzo[b]thiophen-2-yl)-1'-methyl-1,4'bipiperidine (in 40 mM HEPES, 1 mM EDTA (pH 7.4)) [Trypanosoma brucei]; 0.0026 mM for 1-(4'-(benzo[b]thiophen-2-yl)-1,4'-bipiperidinyl-1'-yl)-2-(dimethyl-amino)ethanone (in 40 mM HEPES, 1 mM EDTA (pH 7.4)) [Trypanosoma brucei]; 0.0033 mM for 1-(1-benzo[b]thiophen-2-yl-cyclohexyl)piperidine (in 40 mM HEPES, 1 mM EDTA (pH 7.4)) [Trypanosoma brucei]; 0.0044 mM for 1-((1-benzo[b]furan-2-yl)cyclohexyl)piperidine (in 40 mM HEPES, 1 mM EDTA (pH 7.4)) [Trypanosoma brucei]; 0.0044 mM for 4-(2-(4'-(benzo[b]thiophen-2-yl)-1,4'-bipiperidin-1'-yl)ethyl)morpholine (in 40 mM HEPES, 1 mM EDTA (pH 7.4)) [Trypanosoma brucei]; 0.005 mM for 1-((1-benzo[b]thiophen-2-yl)cyclohexyl)diethylamine (in 40 mM HEPES, 1 mM EDTA (pH 7.4)) [Trypanosoma brucei]; 0.0051 mM for 4'-(benzo[b]thiophen-2-yl)-[1,4']bipiperidine (in 40 mM HEPES, 1 mM EDTA (pH 7.4)) [Trypanosoma brucei]; 0.0066 mM for 1-(4'-benzo[b]thiophen-2-yl)-1,4'-(bipiperidine-1'-yl)ethanone (in 40 mM HEPES, 1 mM EDTA (pH 7.4)) [Trypanosoma brucei]; 0.01 mM for 1-((1-benzo[b]thiophen-2-yl)cyclohexyl)-4-methylpiperazine (in 40 mM HEPES, 1 mM EDTA (pH 7.4)) [Trypanosoma brucei]; 0.011 mM for 4-[1-(1-benzothiophen-2-yl)cyclohexyl]morpholine (in 40 mM HEPES, 1 mM EDTA (pH 7.4)) [Trypanosoma brucei]; 0.011 mM for 1-((1-benzo[b]thiophen-2-yl)cyclopentyl)piperidine (in 40 mM HEPES, 1 mM EDTA (pH 7.4)) [Trypanosoma brucei]; 0.012 mM for 1-(4'-(benzo[b]thiophen-2-yl)-1,4'-bipiperidinyl-1'-yl)-2-phenyl-ethanone (in 40 mM HEPES, 1 mM EDTA (pH 7.4)) [Trypanosoma brucei]; 0.013 mM for (4'-(benzo[b]thiophen-2-yl)-1,4'-bipiperidinyl-1'-yl)(phenyl)-methanone (in 40 mM HEPES, 1 mM EDTA (pH 7.4)) [Trypanosoma brucei]; 0.015 mM for 1-((2-benzo[b]thiophen-2-yl)propan-2-yl)piperidine (in 40 mM HEPES, 1 mM EDTA (pH 7.4)) [Trypanosoma brucei]; 0.016 mM for 1-(1-(3-bromo-benzo[b]thiophen-2-yl)cyclohexyl)piperidine (in 40 mM HEPES, 1 mM EDTA (pH 7.4)) [Trypanosoma brucei]; 0.019 mM for 4'-(benzo[b]thiophen-2-yl)-1'-benzyl-1,4'-bipiperidine (in 40 mM HEPES, 1 mM EDTA (pH 7.4)) [Trypanosoma brucei]; 0.028 mM for 1-((1-naphthalen-2-yl)cyclohexyl)piperidine (in 40 mM HEPES, 1 mM EDTA (pH 7.4)) [Trypanosoma brucei]; 0.036 mM for 1-methyl-(2-(1-piperidin-1-yl)cyclohexyl)-1H-indole (in 40 mM HEPES, 1 mM EDTA (pH 7.4)) [Trypanosoma brucei]; 0.057 mM for 1-(1-phenylcyclohexyl)piperidine (in 40 mM HEPES, 1 mM EDTA (pH 7.4)) [Trypanosoma brucei]; 0.06 mM for 1-((1-benzo[b]thiophen-3-yl)cyclohexyl)piperidine (in 40 mM HEPES, 1 mM EDTA (pH 7.4)) [Trypanosoma brucei]; 0.1 mM for 1-((1-thiophen-2-yl)cyclohexyl)piperidine (IC50 above 0.1 mM, in 40 mM HEPES, 1 mM EDTA (pH 7.4)) [Trypanosoma brucei]; 0.1 mM for 1-((1-biphenyl-4-yl)cyclohexyl)piperidine (IC50 above 0.1 mM, in 40 mM HEPES, 1 mM EDTA (pH 7.4)) [Trypanosoma brucei]; 0.1 mM for 1-((1-naphthalen-1-yl)cyclohexyl)piperidine (IC50 above 0.1 mM, in 40 mM HEPES, 1 mM EDTA (pH 7.4)) [Trypanosoma brucei]; 0.1 mM for 1-((1-benzo[b]thiazol-2-yl)cyclohexyl)piperidine (IC50 above 0.1 mM, in 40 mM HEPES, 1 mM EDTA (pH 7.4)) [Trypanosoma brucei]; 0.1 mM for 1-(1-(5-bromo-benzo[b]thiophen-2-yl)cyclohexyl)piperidine (IC50 above 0.1 mM, in 40 mM HEPES, 1 mM EDTA (pH 7.4)) [Trypanosoma brucei]; 0.1 mM for phenyl(1-(piperidin-1-yl)cyclohexyl)methanone (IC50 above 0.1 mM, in 40 mM HEPES, 1 mM EDTA (pH 7.4)) [Trypanosoma brucei]; 0.1 mM for benzo[b]thiophen-2-yl(1-(piperidin-1-yl)cyclohexyl)methanone (IC50 above 0.1 mM, in 40 mM HEPES, 1 mM EDTA (pH 7.4)) [Trypanosoma brucei]; 0.1 mM for diphenyl(1-(piperidin-1-yl)cyclohexyl)methanol (IC50 above 0.1 mM, in 40 mM HEPES, 1 mM EDTA (pH 7.4)) [Trypanosoma brucei]; 0.1 mM for tert-butyl 4'-(benzo[b]thiophen-2-yl)-1,4'-bipiperidine-1'-carboxylate (IC50 above 0.1 mM, in 40 mM HEPES, 1 mM EDTA (pH 7.4)) [Trypanosoma brucei]; 0.1 mM for 2-(4'-(benzo[b]thiophen-2-yl)-1,4'-bipiperidinyl-1'-yl)-N,N-dimethylethanamine (IC50 above 0.1 mM, in 40 mM HEPES, 1 mM EDTA (pH 7.4)) [Trypanosoma brucei]

Eberle, C.; Burkhard, J.A.; Stump, B.; Kaiser, M.; Brun, R.; Krauth-Siegel, R.L.; Diederich, F. Synthesis, inhibition potency, binding mode, and antiprotozoal activities of fluorescent inhibitors of trypanothione reductase based on mepacrine-conjugated diaryl sulfide scaffolds (2009), ChemMedChem, 4, 2034-2044.
Organisms: Plasmodium falciparum, Trypanosoma brucei rhodesiense, Trypanosoma brucei rhodesiense STIB900, Trypanosoma cruzi, Trypanosoma cruzi Tulahuen C4
Substrates and products: trypanothione disulfide + NADPH + H+ -> trypanothione + NADP+ [Plasmodium falciparum, Trypanosoma brucei rhodesiense, Trypanosoma cruzi, Trypanosoma cruzi Tulahuen C4, Trypanosoma brucei rhodesiense STIB900]
Cofactors: FAD [Plasmodium falciparum, Trypanosoma brucei rhodesiense, Trypanosoma cruzi]; NADPH [Plasmodium falciparum, Trypanosoma brucei rhodesiense, Trypanosoma cruzi]
Inhibitors (-): 1-(3,4-dichlorobenzyl)-4-(2-[[2-[(7-methoxy-2-acridinyl)amino]-6-(phenylsulfanyl)benzyl]amino]-2-oxoethyl)-1-methylpiperazin-1-ium formate [Plasmodium falciparum, Trypanosoma brucei rhodesiense, Trypanosoma cruzi]; 1-(3,4-dichlorobenzyl)-4-[2-([2-[(7-methoxy-8a,10a-dihydroacridin-2-yl)amino]-6-(naphthalen-1-ylsulfanyl)benzyl]amino)-2-oxoethyl]-1-methylpiperazin-1-ium [Plasmodium falciparum, Trypanosoma brucei rhodesiense, Trypanosoma cruzi]; 1-(3,4-dichlorobenzyl)-4-[2-([2-[(7-methoxy-8a,10a-dihydroacridin-2-yl)amino]-6-(pyridin-2-ylsulfanyl)benzyl]amino)-2-oxoethyl]-1-methylpiperazin-1-ium [Plasmodium falciparum, Trypanosoma brucei rhodesiense, Trypanosoma cruzi]; 2-(dimethylamino)-N-[2-[(7-methoxy-2-acridinyl)amino]-6-(phenylsulfanyl)benzyl]acetamide [Plasmodium falciparum, Trypanosoma brucei rhodesiense, Trypanosoma cruzi]; 2-([2-[(7-methoxy-8a,10a-dihydroacridin-2-yl)amino]-6-(naphthalen-1-ylsulfanyl)benzyl]amino)-N,N-dimethyl-N-[(5-nitrofuran-2-yl)methyl]-2-oxoethanaminium formate [Plasmodium falciparum, Trypanosoma brucei rhodesiense, Trypanosoma cruzi]; 2-([2-[(7-methoxy-8a,10a-dihydroacridin-2-yl)amino]-6-(pyridin-2-ylsulfanyl)benzyl]amino)-N,N-dimethyl-N-[(5-nitrofuran-2-yl)methyl]-2-oxoethanaminium formate [Plasmodium falciparum, Trypanosoma brucei rhodesiense, Trypanosoma cruzi]; 2-[[2-[(7-methoxy-2-acridinyl)amino]-6-(phenylsulfanyl)benzyl]amino]-N,N-dimethyl-N-(pentafluorobenzyl)-2-oxoethanaminium formate [Plasmodium falciparum, Trypanosoma brucei rhodesiense, Trypanosoma cruzi]; 2-[[2-[(7-methoxy-2-acridinyl)amino]-6-(phenylsulfanyl)benzyl]amino]-N,N-dimethyl-N-[(5-nitro-2-furyl)methyl]-2-oxoethanaminium formate [Plasmodium falciparum, Trypanosoma brucei rhodesiense, Trypanosoma cruzi]; 3-[[5-chloro-2-(phenylsulfanyl)phenyl]amino]-N-(3,4-dichlorobenzyl)-N,N-dimethylpropan-1-aminium chloride [Plasmodium falciparum, Trypanosoma brucei rhodesiense, Trypanosoma cruzi]; 4-(2-[[2-[(7-methoxy-2-acridinyl)amino]-6-(phenylsulfanyl)benzyl]amino]-2-oxoethyl)-1-methyl-1-(pentafluorobenzyl)piperazin-1-ium formate [Plasmodium falciparum, Trypanosoma brucei rhodesiense, Trypanosoma cruzi]; 4-[2-([2-[(7-methoxy-8a,10a-dihydroacridin-2-yl)amino]-6-(naphthalen-1-ylsulfanyl)benzyl]amino)-2-oxoethyl]-1-methyl-1-[(5-nitrofuran-2-yl)methyl]piperazin-1-ium formate [Plasmodium falciparum, Trypanosoma brucei rhodesiense, Trypanosoma cruzi]; 4-[2-([2-[(7-methoxy-8a,10a-dihydroacridin-2-yl)amino]-6-(pyridin-2-ylsulfanyl)benzyl]amino)-2-oxoethyl]-1-methyl-1-[(5-nitrofuran-2-yl)methyl]piperazin-1-ium formate [Plasmodium falciparum, Trypanosoma brucei rhodesiense, Trypanosoma cruzi]; 5-chloro-N-[3-(4-methylpiperazin-1-yl)propyl]-2-(phenylsulfanyl)aniline [Plasmodium falciparum, Trypanosoma brucei rhodesiense, Trypanosoma cruzi]; 7-methoxy-N-[2-([[2-(4-methylpiperazin-1-yl)ethyl]amino]methyl)-3-[[4-(trifluoromethyl)phenyl]sulfanyl]phenyl]-4a,9a-dihydroacridin-2-amine [Plasmodium falciparum, Trypanosoma brucei rhodesiense]; 7-methoxy-N-[2-([[2-(4-methylpiperazin-1-yl)ethyl]amino]methyl)-3-[[4-(trifluoromethyl)phenyl]sulfanyl]phenyl]-4a,9a-dihydroacridin-2-amine (31% inhibition at 0.02 mM) [Trypanosoma cruzi]; formate [Plasmodium falciparum, Trypanosoma brucei rhodesiense, Trypanosoma cruzi]; Mepacrine [Plasmodium falciparum, Trypanosoma brucei rhodesiense, Trypanosoma cruzi]; N'-(2-[(7-methoxy-4a,9a-dihydroacridin-2-yl)amino]-6-[[4-(trifluoromethyl)phenyl]sulfanyl]benzyl)-N,N-dimethylethane-1,2-diamine [Plasmodium falciparum, Trypanosoma brucei rhodesiense]; N'-(2-[(7-methoxy-4a,9a-dihydroacridin-2-yl)amino]-6-[[4-(trifluoromethyl)phenyl]sulfanyl]benzyl)-N,N-dimethylethane-1,2-diamine (19% inhibition at 0.02 mM) [Trypanosoma cruzi]; N'-[2-[(7-methoxy-2-acridinyl)amino]-6-(phenylsulfanyl)benzyl]-N,N-dimethyl-1,2-ethanediamine [Plasmodium falciparum, Trypanosoma brucei rhodesiense, Trypanosoma cruzi]; N'-[2-[(7-methoxy-4a,9a-dihydroacridin-2-yl)amino]-6-(pyridin-2-ylsulfanyl)benzyl]-N,N-dimethylethane-1,2-diamine [Plasmodium falciparum, Trypanosoma brucei rhodesiense]
Inhibitors (-): N'-[2-[(7-methoxy-4a,9a-dihydroacridin-2-yl)amino]-6-(pyridin-2-ylsulfanyl)benzyl]-N,N-dimethylethane-1,2-diamine (28% inhibition at 0.02 mM) [Trypanosoma cruzi]; N-(2-[(7-methoxy-4a,9a-dihydroacridin-2-yl)amino]-6-[[4-(trifluoromethyl)phenyl]sulfanyl]benzyl)-2-(4-methylpiperazin-1-yl)acetamide [Plasmodium falciparum, Trypanosoma brucei rhodesiense]; N-(2-[(7-methoxy-4a,9a-dihydroacridin-2-yl)amino]-6-[[4-(trifluoromethyl)phenyl]sulfanyl]benzyl)-2-(4-methylpiperazin-1-yl)acetamide (20% inhibition at 0.02 mM) [Trypanosoma cruzi]; N-(2-[(7-methoxy-4a,9a-dihydroacridin-2-yl)amino]-6-[[4-(trifluoromethyl)phenyl]sulfanyl]benzyl)-N2,N2-dimethylglycinamide [Plasmodium falciparum, Trypanosoma brucei rhodesiense]; N-(2-[(7-methoxy-4a,9a-dihydroacridin-2-yl)amino]-6-[[4-(trifluoromethyl)phenyl]sulfanyl]benzyl)-N2,N2-dimethylglycinamide (23% inhibition at 0.02 mM) [Trypanosoma cruzi]; N-(3,4-dichlorobenzyl)-2-([2-[(7-methoxy-8a,10a-dihydroacridin-2-yl)amino]-6-(naphthalen-1-ylsulfanyl)benzyl]amino)-N,N-dimethyl-2-oxoethanaminium [Plasmodium falciparum, Trypanosoma brucei rhodesiense, Trypanosoma cruzi]; N-(3,4-dichlorobenzyl)-2-([2-[(7-methoxy-8a,10a-dihydroacridin-2-yl)amino]-6-(pyridin-2-ylsulfanyl)benzyl]amino)-N,N-dimethyl-2-oxoethanaminium [Plasmodium falciparum, Trypanosoma brucei rhodesiense, Trypanosoma cruzi]; N-(3,4-dichlorobenzyl)-2-[[2-[(7-methoxy-2-acridinyl)amino]-6-(phenylsulfanyl)benzyl]amino]-N,N-dimethyl-2-oxoethanaminium [Plasmodium falciparum, Trypanosoma brucei rhodesiense, Trypanosoma cruzi]; N-[2-[(7-methoxy-2-acridinyl)amino]-6-(phenylsulfanyl)benzyl]-2-(4-methyl-1-piperazinyl)acetamide [Plasmodium falciparum, Trypanosoma brucei rhodesiense, Trypanosoma cruzi]; N-[2-[(7-methoxy-2-acridinyl)amino]-6-(phenylsulfanyl)benzyl]-2-(4-methyl-1-piperazinyl)ethanimidamide [Plasmodium falciparum, Trypanosoma brucei rhodesiense, Trypanosoma cruzi]; N-[2-[(7-methoxy-4a,9a-dihydroacridin-2-yl)amino]-6-(naphthalen-2-ylsulfanyl)benzyl]-2-(4-methylpiperazin-1-yl)acetamide [Plasmodium falciparum, Trypanosoma brucei rhodesiense]; N-[2-[(7-methoxy-4a,9a-dihydroacridin-2-yl)amino]-6-(naphthalen-2-ylsulfanyl)benzyl]-2-(4-methylpiperazin-1-yl)acetamide (19% inhibition at 0.02 mM) [Trypanosoma cruzi]; N-[2-[(7-methoxy-4a,9a-dihydroacridin-2-yl)amino]-6-(naphthalen-2-ylsulfanyl)benzyl]-N2,N2-dimethylglycinamide [Plasmodium falciparum, Trypanosoma brucei rhodesiense]; N-[2-[(7-methoxy-4a,9a-dihydroacridin-2-yl)amino]-6-(naphthalen-2-ylsulfanyl)benzyl]-N2,N2-dimethylglycinamide (15% inhibition at 0.02 mM) [Trypanosoma cruzi]; N-[2-[(7-methoxy-4a,9a-dihydroacridin-2-yl)amino]-6-(pyridin-2-ylsulfanyl)benzyl]-2-(4-methylpiperazin-1-yl)acetamide [Plasmodium falciparum, Trypanosoma brucei rhodesiense]; N-[2-[(7-methoxy-4a,9a-dihydroacridin-2-yl)amino]-6-(pyridin-2-ylsulfanyl)benzyl]-2-(4-methylpiperazin-1-yl)acetamide (16% inhibition at 0.02 mM) [Trypanosoma cruzi]; N-[2-[(7-methoxy-4a,9a-dihydroacridin-2-yl)amino]-6-(pyridin-2-ylsulfanyl)benzyl]-N2,N2-dimethylglycinamide [Plasmodium falciparum, Trypanosoma brucei rhodesiense]; N-[2-[(7-methoxy-4a,9a-dihydroacridin-2-yl)amino]-6-(pyridin-2-ylsulfanyl)benzyl]-N2,N2-dimethylglycinamide (12% inhibition at 0.02 mM) [Trypanosoma cruzi]; N4-(6-chloro-2-methoxyacridin-9-yl)-N1,N1-diethylpentane-1,4-diamine [Plasmodium falciparum, Trypanosoma brucei rhodesiense, Trypanosoma cruzi]
IC50: 0.0002 mM for N-(2-[(7-methoxy-4a,9a-dihydroacridin-2-yl)amino]-6-[[4-(trifluoromethyl)phenyl]sulfanyl]benzyl)-2-(4-methylpiperazin-1-yl)acetamide (at 25°C) [Plasmodium falciparum]; 0.00039 mM for 7-methoxy-N-[2-([[2-(4-methylpiperazin-1-yl)ethyl]amino]methyl)-3-[[4-(trifluoromethyl)phenyl]sulfanyl]phenyl]-4a,9a-dihydroacridin-2-amine (at 25°C) [Plasmodium falciparum]; 0.00061 mM for N'-(2-[(7-methoxy-4a,9a-dihydroacridin-2-yl)amino]-6-[[4-(trifluoromethyl)phenyl]sulfanyl]benzyl)-N,N-dimethylethane-1,2-diamine (at 25°C) [Plasmodium falciparum]; 0.00063 mM for N-[2-[(7-methoxy-4a,9a-dihydroacridin-2-yl)amino]-6-(pyridin-2-ylsulfanyl)benzyl]-2-(4-methylpiperazin-1-yl)acetamide (at 25°C) [Plasmodium falciparum]; 0.0007 mM for 7-methoxy-N-[2-([[2-(4-methylpiperazin-1-yl)ethyl]amino]methyl)-3-[[4-(trifluoromethyl)phenyl]sulfanyl]phenyl]-4a,9a-dihydroacridin-2-amine (at 25°C) [Trypanosoma brucei rhodesiense]; 0.00091 mM for N-[2-[(7-methoxy-4a,9a-dihydroacridin-2-yl)amino]-6-(pyridin-2-ylsulfanyl)benzyl]-N2,N2-dimethylglycinamide (at 25°C) [Plasmodium falciparum]; 0.00093 mM for 2-([2-[(7-methoxy-8a,10a-dihydroacridin-2-yl)amino]-6-(pyridin-2-ylsulfanyl)benzyl]amino)-N,N-dimethyl-N-[(5-nitrofuran-2-yl)methyl]-2-oxoethanaminium formate (at 25°C) [Plasmodium falciparum]; 0.001 mM for N'-[2-[(7-methoxy-4a,9a-dihydroacridin-2-yl)amino]-6-(pyridin-2-ylsulfanyl)benzyl]-N,N-dimethylethane-1,2-diamine (at 25°C) [Plasmodium falciparum]; 0.001 mM for 4-[2-([2-[(7-methoxy-8a,10a-dihydroacridin-2-yl)amino]-6-(pyridin-2-ylsulfanyl)benzyl]amino)-2-oxoethyl]-1-methyl-1-[(5-nitrofuran-2-yl)methyl]piperazin-1-ium formate (at 25°C) [Plasmodium falciparum]; 0.00102 mM for N-[2-[(7-methoxy-4a,9a-dihydroacridin-2-yl)amino]-6-(naphthalen-2-ylsulfanyl)benzyl]-2-(4-methylpiperazin-1-yl)acetamide (at 25°C) [Plasmodium falciparum]; 0.00121 mM for N'-(2-[(7-methoxy-4a,9a-dihydroacridin-2-yl)amino]-6-[[4-(trifluoromethyl)phenyl]sulfanyl]benzyl)-N,N-dimethylethane-1,2-diamine (at 25°C) [Trypanosoma brucei rhodesiense]; 0.00121 mM for 4-[2-([2-[(7-methoxy-8a,10a-dihydroacridin-2-yl)amino]-6-(naphthalen-1-ylsulfanyl)benzyl]amino)-2-oxoethyl]-1-methyl-1-[(5-nitrofuran-2-yl)methyl]piperazin-1-ium formate (at 25°C) [Plasmodium falciparum]; 0.0016 mM for N-(2-[(7-methoxy-4a,9a-dihydroacridin-2-yl)amino]-6-[[4-(trifluoromethyl)phenyl]sulfanyl]benzyl)-N2,N2-dimethylglycinamide (at 25°C) [Plasmodium falciparum]; 0.00179 mM for N-(3,4-dichlorobenzyl)-2-([2-[(7-methoxy-8a,10a-dihydroacridin-2-yl)amino]-6-(pyridin-2-ylsulfanyl)benzyl]amino)-N,N-dimethyl-2-oxoethanaminium (at 25°C) [Plasmodium falciparum]; 0.00236 mM for 1-(3,4-dichlorobenzyl)-4-[2-([2-[(7-methoxy-8a,10a-dihydroacridin-2-yl)amino]-6-(pyridin-2-ylsulfanyl)benzyl]amino)-2-oxoethyl]-1-methylpiperazin-1-ium (at 25°C) [Plasmodium falciparum]; 0.00255 mM for 1-(3,4-dichlorobenzyl)-4-[2-([2-[(7-methoxy-8a,10a-dihydroacridin-2-yl)amino]-6-(naphthalen-1-ylsulfanyl)benzyl]amino)-2-oxoethyl]-1-methylpiperazin-1-ium (at 25°C) [Plasmodium falciparum]; 0.00274 mM for N-[2-[(7-methoxy-4a,9a-dihydroacridin-2-yl)amino]-6-(naphthalen-2-ylsulfanyl)benzyl]-N2,N2-dimethylglycinamide (at 25°C) [Plasmodium falciparum]; 0.0034 mM for N-[2-[(7-methoxy-4a,9a-dihydroacridin-2-yl)amino]-6-(naphthalen-2-ylsulfanyl)benzyl]-2-(4-methylpiperazin-1-yl)acetamide (at 25°C) [Trypanosoma brucei rhodesiense]; 0.00475 mM for N'-[2-[(7-methoxy-4a,9a-dihydroacridin-2-yl)amino]-6-(pyridin-2-ylsulfanyl)benzyl]-N,N-dimethylethane-1,2-diamine (at 25°C) [Trypanosoma brucei rhodesiense]; 0.0051 mM for N-[2-[(7-methoxy-4a,9a-dihydroacridin-2-yl)amino]-6-(pyridin-2-ylsulfanyl)benzyl]-2-(4-methylpiperazin-1-yl)acetamide (at 25°C) [Trypanosoma brucei rhodesiense]; 0.0053 mM for N-(2-[(7-methoxy-4a,9a-dihydroacridin-2-yl)amino]-6-[[4-(trifluoromethyl)phenyl]sulfanyl]benzyl)-2-(4-methylpiperazin-1-yl)acetamide (at 25°C) [Trypanosoma brucei rhodesiense]; 0.00531 mM for 2-([2-[(7-methoxy-8a,10a-dihydroacridin-2-yl)amino]-6-(naphthalen-1-ylsulfanyl)benzyl]amino)-N,N-dimethyl-N-[(5-nitrofuran-2-yl)methyl]-2-oxoethanaminium formate (at 25°C) [Plasmodium falciparum]

Enzyme: EC 1.8.1.12: trypanothione-disulfide reductase.
Cota 2008a, Protein: amastigote [Leishmania amazonensis]
Cota 2008a, Names used: trypanothione reductase (TR) [Trypanosoma cruzi, Leishmania amazonensis]
Castro-Pinto 2007, Names used: trypanothione reductase (TR)
Czechowicz 2007, Names used: trypanothione reductase (TR); trypanothione-disulfide reductase
Cota 2008b, Names used: trypanothione reductase (TR)
Iribarne 2007, Names used: trypanothione reductase (TR); trypanothione-disulfide reductase
Rai 2009, Names used: trypanothione reductase; TryR
Cavalli 2009, Names used: EC 1.6.4.8 (formerly); trypanothione reductase
Porcal 2008, Names used: trypanothione reductase [Trypanosoma cruzi]
Stump 2009, Protein: TPR (P28593)
Stump 2009, Names used: EC 1.6.4.8 (formerly); trypanothione reductase
Richardson 2009, Names used: trypanothione reductase; TryR
Patterson 2009, Protein: vsg221 [Trypanosoma brucei, Trypanosoma brucei BSF 427]
Patterson 2009, Names used: trypanothione reductase [Trypanosoma brucei]; TryR [Trypanosoma brucei]
Eberle 2009, Protein: TPR (P28593) [Trypanosoma cruzi, Trypanosoma cruzi Tulahuen C4]